Reaction: S-Adenosyl-L-methionine + 5-Hexylresorcinol <-> S-Adenosyl-L-homocysteine + 3-Methoxy-5-hexylphenol (SABIO-RK)

Sorghum bicolor: enzyme, OMT3 (A8QW53). Source: A functional genomics investigation of allelochemical biosynthesis in Sorghum bicolor root hairs (PMID 17998204).
  5-Hexylresorcinol + S-Adenosyl-L-methionine => S-Adenosyl-L-homocysteine + 3-Methoxy-5-hexylphenol; tissue root hair; rate law Michaelis-Menten; recombinant; 30 °C; concentration(unknown compound) 0.13 mg/ml, kcat/Km(5-Hexylresorcinol) 4.2 M^-1 s^-1, concentration(5-Hexylresorcinol) 1e-05 to 0.01 M, kcat 0.0003 s^-1, Km(5-Hexylresorcinol) 7.2e-05 M, Vmax 7e-09 mol s^-1 g^-1